Pathway figure: Schematic diagram for blockade of autophagy in stable MED12-mut UtSM clone
Paper: Introduction of Somatic Mutation in MED12 Induces Wnt4/β-Catenin and Disrupts Autophagy in Human Uterine Myometrial Cell. Abdeljabar El Andaloussi, et al. Reprod Sci. 2020 Mar;27(3):823-832. PMC7539814, F6
Text mining of the figure suggests these Homo sapiens genes: MED12, MTOR, CAT

Caption: Schematic diagram for blockade of autophagy in stable MED12-mut UtSM clone. MED12 somatic mutation can lead to activation of AKT/mTOR signaling pathway that inhibits autophagy. Alternatively, the activation of AKT can inhibit GSK-3β expression that leads to β-catenin upregulation
